MNXR196179: ditrans,hexacis-nonaprenyl-diphosphate:isopentenyl-diphosphate nonaprenylcistransferase

Reaction: diphosphate (MNXM11) + di-trans,poly-cis-decaprenyl diphosphate (MNXM1371343) = di-trans,poly-cis-nonaprenyl diphosphate (MNXM1371158) + isopentenyl diphosphate (MNXM83)
Mass and charge balanced.
Compounds:
- diphosphate (MNXM11; chebi:33019), HO7P2, charge -3, SMILES [H]OP(=O)([O-])OP(=O)([O-])[O-]
- di-trans,poly-cis-decaprenyl diphosphate (MNXM1371343; metacycM:CPD-9452), C50H81O7P2, charge -3, SMILES CC(C)=CCC/C(C)=C/CC/C(C)=C/CC/C(C)=C\CC/C(C)=C\CC/C(C)=C\CC/C(C)=C\CC/C(C)=C\CC/C(C)=C\CC/C(C)=C\COP(=O)([O-])OP(=O)([O-])[O-]
- di-trans,poly-cis-nonaprenyl diphosphate (MNXM1371158; metacycM:CPD-9453), C45H73O7P2, charge -3, SMILES CC(C)=CCC/C(C)=C/CC/C(C)=C/CC/C(C)=C\CC/C(C)=C\CC/C(C)=C\CC/C(C)=C\CC/C(C)=C\CC/C(C)=C\COP(=O)([O-])OP(=O)([O-])[O-]
- isopentenyl diphosphate (MNXM83; chebi:128769), C5H9O7P2, charge -3, SMILES C=C(C)CCOP(=O)([O-])OP(=O)([O-])[O-]
EC numbers: 2.5.1.-; 2.5.1.31 (ditrans,polycis-undecaprenyl-diphosphate synthase [(2E,6E)-farnesyl-diphosphate specific])

The same reaction in each source database:
- ModelSEED rxn13957 (ditrans,hexacis-nonaprenyl-diphosphate:isopentenyl-diphosphate nonaprenylcistransferase; R08753; ditrans,hexacis-nonaprenyl-diphosphate:isopentenyl-diphosphate; ditrans,hexacis-nonaprenyl-diphosphate:isopentenyl-diphosphatenonaprenylcistransferase): Isopentenyldiphosphate + ditrans,hexacis-Nonaprenyl diphosphate = PPi + H+ + all trans Decaprenyl diphosphate
- ModelSEED rxn32623 (ditrans,hexacis-nonaprenyl-diphosphate:isopentenyl-diphosphate; ditrans,hexacis-nonaprenyl-diphosphate:isopentenyl-diphosphate nonaprenylcistransferase; ditrans,hexacis-nonaprenyl-diphosphate:isopentenyl-diphosphatenonaprenylcistransferase; rxn1019_p): Isopentenyldiphosphate + ditrans,hexacis-Nonaprenyl diphosphate = PPi + H+ + all trans Decaprenyl diphosphate
